# 1-Methylnaphthalene
KEGG compound C14082
Also called: alpha-Methylnaphthalene

Properties
  Formula: C11H10
  Exact mass: 142.0783
  Mol weight: 142.20

Reactions
  1-Methylnaphthalene + Oxygen + NADH + H+ <=> cis-1,2-Dihydroxy-1,2-dihydro-8-methylnaphthalene + NAD+ (R06909, EC 1.14.12.12)
  1-Methylnaphthalene + Oxygen + NADH + H+ <=> 1-Hydroxymethylnaphthalene + NAD+ + H2O (R06916, EC 1.14.13.-)

Pathways
  Naphthalene degradation (map00626)
  Microbial metabolism in diverse environments (map01120)
  Degradation of aromatic compounds (map01220)
  Naphthalene family (map07114)

Cross-references
  CAS: 90-12-0
  PubChem: 854318
  ChEBI: 50717
  J-GLOBAL: J3.552A
